Phenotypes_for_MaBoSS (GINsim logical model, repository Amar825/BCC_logicalmodel) (part 1 of 2)

BCC model


Species
- TNFRSF1A: levels 0-1; fixed. Tumor necrosis factor receptor superfamily member 1A
- TRAF6: levels 0-1. TNF receptor-associated factor 6
- TAK1: levels 0-1. Mitogen-activated protein kinase kinase kinase 7
- IKBKB: levels 0-1. Inhibitor of nuclear factor kappa-B kinase subunit beta
- IkB: symbol NFKBIA; levels 0-1. NF-kappa-B inhibitor alpha
- NFKBIZ: levels 0-1. [1] NF-kappa-B inhibitor zeta  [2] NFKBIZ has been recently identified as a psoriasis susceptibility locus in a genomewide association study and as a downstream target of IL-17 receptor signaling in human keratinocytes.
- NEMO: symbol IKBKG; levels 0-1. NF-kappa-B essential modulator
- NFKB: levels 0-1. Complex: Nuclear factor NF-kappa-B p105 subunit Transcription factor p65 (RELA)
- TNFAIP3: levels 0-1. Tumor necrosis factor alpha-induced protein 3
- P38: levels 0-1. p38/MAPK14: Mitogen-activated protein kinase 14
- ERK1_2: levels 0-1. ERK1/MAPK3: Mitogen-activated protein kinase 3 ERK2/MAPK1: Mitogen-activated protein kinase 1
- JNK: levels 0-1. JNK/MAPK8: Mitogen-activated protein kinase 8
- MNK1: levels 0-1. MAP kinase-interacting serine/threonine-protein kinase 1
- PIK3R1: levels 0-1. PIK3R1: Phosphatidylinositol 3-kinase regulatory subunit alpha
- PDPK1: levels 0-1. PDPK1: 3-phosphoinositide-dependent protein kinase 1
- Akt1/2: symbol AKT; levels 0-1. AKT1: RAC-alpha serine/threonine-protein kinase AKT2: RAC-beta serine/threonine-protein kinase
- AP1: levels 0-1. AP-1 transcription factor complex FOS-JUN
- CREB1: levels 0-1. Cyclic AMP-responsive element-binding protein 1
- PRKACA: levels 0-1. PRKACA: cAMP-dependent protein kinase catalytic subunit alpha
- RIPK1: levels 0-1. Receptor-interacting serine/threonine-protein kinase 1
- TRADD: levels 0-1. Tumor necrosis factor receptor type 1-associated DEATH domain protein
- TRAF2: levels 0-1. TNF receptor-associated factor 2
- FADD: levels 0-1. FAS-associated death domain protein
- CASP8: levels 0-1. Caspase-8
- CFLAR: levels 0-1. CASP8 and FADD-like apoptosis regulator
- IL8: levels 0-1. [1] Interleukin-8  At the same time, calcipotriol normalized the proinflammatory cytokine milieu and decreased interleukin (IL)-17A, IL-17F and IL-8 transcript abundance in lesional psoriatic skin.  PMID: 19623255
- IL6: levels 0-1. [1] TH17 cells require ongoing classic IL-6 receptor signaling to retain transcriptional and functional identity  [2] IL-6 promotes Th2 differentiation and simultaneously inhibits Th1 polarization through two independent molecular mechanisms.
- BAD: levels 0-1. Bcl2-associated agonist of cell death
- BCL2: levels 0-1. [1] Apoptosis regulator Bcl-2  [2] As Bcl‐2 is not incriminated in the epidermal proliferation or apoptotic resistance in psoriasis, the increased epidermal Bcl‐2 expression after calcipotriol therapy may be attributed to restoration of normal basal cell activity because Bcl‐2 expression may control the increased apoptosis induced by the treatment.
- p21: symbol CDKN1A; levels 0-1. [1] Cyclin-dependent kinase inhibitor 1  [2] the functions of p21 depend on its cellular localization. In the nucleus, p21 modulates the activity of transcription factors and serves as a negative cell-cycle regulator, whereas in the cytoplasm it is mainly involved in the regulation of apoptosis, DNA  epair and replication, and cell motility. Besides its role in the control of basal proliferation, p21 also acts to promote the differentiation of keratinocytes.
- CCND1: levels 0-1. G1/S-specific cyclin-D1
- STAT1: levels 0-1. Signal transducer and activator of transcription 1-alpha/beta
- IL36: levels 0-1. [1] Interleukin-36 alpha  [2] TNF-α induces IL-36γ in psoriasis lesions, which in turn promote expression of AMP and chemokines recruiting neutrophils and Th17 cells, as well as interfere with terminal differentiation and cornification process of psoriatic epidermis
- IL17R: levels 0-1; fixed. Interleukin-17 Receptor A Interleukin-17 Receptor C
- CEBP: levels 0-1. CCAAT/enhancer-binding protein alpha
- IL19: levels 0-1. [1] Interleukin-19  [2,3] IL-17 also induces IL-19, a member of IL-20 family, which has mitogenic effects on keratinocytes themselves,
- IL22R: levels 0-1; fixed. Interleukin-22 receptor subunit alpha-1
- STAT3: levels 0-1. Signal transducer and activator of transcription 3
- SOCS3: levels 0-1. [1] Suppressor of cytokine signaling 3  [2] Then, we documented that SOCS3 expression is reduced in vivo in BCC and SCC tumors.
- SOCS1: levels 0-1. [1] Suppressor of cytokine signaling 1  [2] SOCS3 and SOCS1 mRNA and protein expression was substantially higher in IFN-γ/TNF-α-activated keratinocytes obtained from psoriatic patients compared with those isolated from healthy donors  [3] The ectopic SOCS1 overexpression determines a reduced production of IFN-γ-dependent genes.  [4] However, the SOCS1 increased levels in psoriatic keratinocytes are not sufficient to completely inhibit the expression of proinflammatory genes.
- SIRT1: levels 0-1. NAD-dependent protein deacetylase sirtuin-1
- AA: levels 0-1. Arachidonic acid
- cPLA2a: levels 0-1. Cytosolic phospholipase A2
- PTGS2: symbol COX2; levels 0-1. Prostaglandin G/H synthase 2
- PGE2: levels 0-1. [1] Prostaglandin E2  [2] The proinflammatory properties of PGE2 may be balanced by its potential immunosuppressive effects. PGE2 inhibits T cell proliferation, lymphocyte chemotaxis, and interleukin-1 (IL-1) formation [35], [36], [37].  [3] PG signaling—especially the one mediated by PGE2 and PGI2—seems to be involved in the sustained inflammation that causes the transition to chronic inflammation by acting as “cytokine amplifiers”
- EP2: levels 0-1; fixed. Prostaglandin E2 receptor EP2 subtype
- PGI2: levels 0-1. prostaglandin I2
- ALOX5: levels 0-1. Polyunsaturated fatty acid 5-lipoxygenase  5-LOX activity is increased when keratinocytes differentiate   The low 5-LOX activity in epidermal keratinocytes indicates that these eicosanoids may be formed through transcellular pathways involving dermally infiltrating neutrophils, a consequence of the high concentration of the 12-HETE, a potent chemotactic eicosanoid highly prevalent in psoriatic skin.
- LTB4: levels 0-1. Leukotriene B4
- SP1: levels 0-1. Transcription factor Sp1
- TRAF3IP2: levels 0-1. [1] E3 ubiquitin ligase TRAF3IP2  [2] We recently identified a novel IL-17A signaling cascade via the specific interaction of Act1 with TRAF4 to mediate MEKK3-dependent ERK5 activation that is critically important for keratinocyte proliferation and tumor formation (Wu et al., 2015).
- KRT1: levels 0-1. Keratin 1
- Filaggrin: symbol FLG; levels 0-1. Filaggrin
- TNFa: levels 0-1. Tumor necrosis factor  Tumor necrosis factor (TNF)-α and IL-1β can amplify Th17 cell differentiation but cannot substitute for TGF-β1 and IL-6.
- IL1B: levels 0-1. Interleukin-1 beta
- CCL2: levels 0-1. [1] Monocyte chemoattractant protein-1 (MCP-1/CCL2)  [2] DC and LC chemotaxis to the skin
- CCL5: levels 0-1. [1] C-C motif chemokine 5  [2] In various types of cells, RANTES production is markedly induced by tumour necrosis factor (TNF)-alpha and interferon (IFN)-gamma in combination.
- CCL20: levels 0-1. C-C motif chemokine 20
- CXCL1: levels 0-1. Growth-regulated alpha protein  Neutrophils chemoattractant
- CXCL2: levels 0-1. C-X-C motif chemokine 2  Monocytes and macrophages
- CXCL5: levels 0-1. C-X-C motif chemokine 5  Neutrophils
- EGFR: levels 0-1. Epidermal growth factor receptor
- VDR: levels 0-1; fixed. Vitamin D3 receptor
- EP2_g: levels 0-1
- S100A7: levels 0-1. Protein S100-A7
- S100A8: levels 0-1. Protein S100-A8
- S100A9: levels 0-1. Protein S100-A9
- DEFB4A: levels 0-1. Beta-defensin 4A
- CSF3: levels 0-1. Granulocyte colony-stimulating factor
- CCL7: levels 0-1. C-C motif chemokine 7  Attracts monocytes and eosinophils, but not neutrophils
- FOXO3: levels 0-1. Forkhead box protein O3
- IL23: levels 0-1. [1] Interleukin-23   [2] IL-23, the key cytokine in the survival and proliferation of Th17 cells
- SMO: levels 0-1. Smoothened homolog [1]  Sporadic BCC is also related to genetic alterations in components of the Hh pathway. Mutations in the PTCH1 gene were observed in 30–60% of cases, in the smoothened (SMO) gene in 10–20%, and to a lesser extent in the SUFU gene.[2]
- PTCH1: levels 0-1; fixed. Protein patched homolog 1 [1]  Sporadic BCC is also related to genetic alterations in components of the Hh pathway. Mutations in the PTCH1 gene were observed in 30–60% of cases, in the smoothened (SMO) gene in 10–20%, and to a lesser extent in the SUFU gene. [2]
- SUFU: levels 0-1. Suppressor of fused homolog [1]  Sporadic BCC is also related to genetic alterations in components of the Hh pathway. Mutations in the PTCH1 gene were observed in 30–60% of cases, in the smoothened (SMO) gene in 10–20%, and to a lesser extent in the SUFU gene. [1]
- GLI_f: levels 0-1. Zinc finger protein GLI1 [1]  Zinc finger protein GLI2 [2]  Transcriptional activator GLI3 [3]  In general, more than 70% of sporadic BCCs have detectable genetic mutations in components of the Shh signaling pathway that lead to elevated levels of the Gli1 transcription factor [4]
- GSK3B: levels 0-1. Glycogen synthase kinase-3 beta [1]  GSK3β is not only a member of the Wnt pathway, but it has also been demonstrated that GSK3β participates in the Hh pathway as well, being involved in the activation of Snail by GLI1 [2]
- CCND2: levels 0-1. G1/S-specific cyclin-D2 [1]  Direct downstream targets of Hh signaling include Bcl2, Cyclin D1, Cyclin D2, FoxM1, FoxE1, Hip, PDGFR a, MIM. As many of these genes are directly involved in cell cycle regulation (cyclins) and cell survival (Bcl2), activation of these genes are one mechanism that lead to BCC tumor development and proliferation.[2]
- MYCN: levels 0-1. N-myc proto-oncogene protein [1]  In the first report, high Nmyc protein expression was detected in 72.7% (160/220) of all BCC specimens. Significantly higher N-myc expression was reported in infiltrative BCCs compared to nodular/ superficial BCCs, as well as in head BCCs in comparison to BCCs developing in the other anatomic sites. [2]
- PDGFRA: levels 0-1. Platelet-derived growth factor receptor alpha [1]  Overexpression of apoptosis inhibitors B-cell CLL/ lymphoma 2 (BCL-2), cellular caspase-8-like inhibitory protein (cFlip) and platelet-derived growth factor receptor-α (PDGFRα), as well as down-regulation of tumour necrosis factor receptor (FAS) and B lymphoma Mo-MLV insertion region 1 (BMI1), promote BCC development. [2]
- FOXE1: levels 0-1. Forkhead box protein E1 [1]  Among the members of the Winged-helix/FOX proteins, a large family of transcription factors implicated in the regulation of cell growth, proliferation, differentiation, longevity and transformation, FOXM1, a downstream target of GLI1 [47] and FOXE1 via GLI2 activation, are upregulated in BCCs [2]
- MMP9: levels 0-1. Matrix metalloproteinase-9 [1]  The expressions of MMP-2 and MMP-9 mRNA significantly higher than in normal tissues adjacent to these tumors. The expression of mRNA for MMP-9 but not for MMP-2 was significantly higher in infiltrative BCCs than in the nodular BCCs. [2]
- FZD: levels 0-1; fixed. Frizzled-1,-2,-3,-4,-5,-6,-7,-8,-9,-10 [1]  Binding of Wnt proteins to the receptors Frizzled and LDL-receptor related protein (LRP) families on the cell surface leads to GSK3β inactivation resulting in the release of unphosphorylated β-catenin from the multiprotein complex... Activation of the Wnt pathway has also been observed in BCCs as shown by over-expression of Wnt proteins and the presence of β-catenin harboring stabilizing mutations. [2]
- LRP5_6: levels 0-1. LRP5: Low-density lipoprotein receptor-related protein 5 [1]  LRP6: Low-density lipoprotein receptor-related protein 6 [2]  Binding of Wnt proteins to the receptors Frizzled and LDL-receptor related protein (LRP) families on the cell surface leads to GSK3β inactivation resulting in the release of unphosphorylated β-catenin from the multiprotein complex. [3]
- DVL1: levels 0-1. Segment polarity protein dishevelled homolog DVL-1 [1]  Basal cell carcinoma [2]
- AXIN1: levels 0-1. Axin-1 [1]  Basal cell carcinoma [2]
- GNAS: levels 0-1. Guanine nucleotide-binding protein G(s) subunit alpha isoforms short [1]  Conditional epidermal deletion of Gnas or repression of PKA signaling caused a remarkable expansion of the stem cell compartment, resulting in rapid basal cell carcinoma formation. [2]
- APC: levels 0-1. Adenomatous polyposis coli protein [1]  mRNA levels of these four genes were reduced for APC and SFRP5 in BCC (n = 6) vs normal skin (n = 6). Down regulation of SHH, APC and RASSF1A could be confirmed on protein level as well (P<0.001 for all genes) by immunohistochemical staining. [2]
- CTNNB1: levels 0-1. Catenin beta-1 [1]  Activation of the Wnt pathway has also been observed in BCCs as shown by over-expression of Wnt proteins and the presence of β-catenin harboring stabilizing mutations. [2]
- CSNK1A1: levels 0-1. Casein kinase I isoform alpha [1]  Basal cell carcinoma [2]
- RAC3: levels 0-1. Ras-related C3 botulinum toxin substrate 3 [1]  Basal cell carcinoma: Up-regulated in DEG analysis
- MYC: levels 0-1. Myc proto-oncogene protein [1]  Our results showed a strong positive correlation between CRD-BP expression and the expression of the genes that it regulates (β-TrCP1, c-myc, and GLI1) in the BCC samples [2]
- JUN: levels 0-1. Transcription factor AP-1 [1]  JNK function has also been recently implicated in BCC. The JNK target c-Jun is highly activated in human BCC samples [2]
- TCF_LEF: levels 0-1. TCF7: Transcription factor 7 [1]  TCF7L1: Transcription factor 7-like 1 [2]  TCF7L2: Transcription factor 7-like 2 [3]  LEF1: Lymphoid enhancer-binding factor 1 [4]  Basal cell carcinoma [5]
- SOX9: levels 0-1. Transcription factor SOX-9 [1]  SOX9 activation was observed in all subtypes of BCC tested...SOX9 expression is a general feature of BCC and adnexal skin neoplasms, suggesting a contribution of SOX9 to the pathogenesis of these tumors. [2]
- LGR5: levels 0-1. Leucine-rich repeat-containing G-protein coupled receptor 5 [1]  As a result, overexpressed LGR5 activates the STAT3 signalling pathway and promotes BCC progression [2]
- KRT17: levels 0-1. Keratin, type I cytoskeletal 17 [1]  Both human superficial BCCs and embryonic hair buds comprise a focal grouping of epidermal cells protruding into the underlying dermis and express early-stage follicle lineage markers, including the outer root sheath markers K17 and Sox9 [2]
- IGF2BP1: levels 0-1. Insulin-like growth factor 2 mRNA-binding protein 1 [1]  IGF2BP1 is also called CRD-BP:   We observed an overexpression of CRD-BP mRNA in 12 out of the 13 BCC samples compared with matched controls. [2]
- PGF2a: levels 0-1. Prostaglandin F2alpha [1]  Both BCCs and SCCs contained more prostaglandin E2 and F2 alpha (PGE2 and PGF2 alpha) than normal epidermis [2]
- FST: levels 0-1. Follistatin [1]
- TERT: levels 0-1. Telomerase reverse transcriptase [1]  hTERT expression was found in most cases of skin cancers and preneoplastic lesions... hTERT expression was observed as a positive cytoplasmic reactivity in both basal and squamous cells. Eight of the 10 cases of BCCs and all 10 cases of SCCs showed hTERT positivity. [2]
- BIRC5: levels 0-1. Baculoviral IAP repeat-containing protein 5 [1]  By immunohistochemistry, survivin was expressed in 81% (17 of 21) of basal cell carcinomas (BCC) of both nodular and morpheaform subtypes, and in 92% (24 of 26) of cutaneous squamous cell carcinomas (SCC) [2].    In this study, we showed that survivin was prominently expressed in 60% of BCCs and 90% of SCCs. These data demonstrate that apoptosis inhibition by survivin may be involved in the onset and progression of both BCC and SCC [3].
- MMP1: levels 0-1. Interstitial collagenase [1]  Up-regulated IL-17 pathway genes were mostly downstream (chemokines CXCL1, CXCL2, CXCL5, CCL2, CCL5, and Eotaxin; cytokines COX2, IL-4, IL-1β, and G(M)-CSF; defensins and other antimicrobials; matrix metalloproteinases MMP1, MMP3, MMP9, and MMP13), possibly representing tumoral inflammation in ulcerated or larger BCC. [2]
- MMP3: levels 0-1. Stromelysin-1 [1]  Up-regulated IL-17 pathway genes were mostly downstream (chemokines CXCL1, CXCL2, CXCL5, CCL2, CCL5, and Eotaxin; cytokines COX2, IL-4, IL-1β, and G(M)-CSF; defensins and other antimicrobials; matrix metalloproteinases MMP1, MMP3, MMP9, and MMP13), possibly representing tumoral inflammation in ulcerated or larger BCC. [2]
- TP53: levels 0-1. Cellular tumor antigen p53 [1]  Twenty eight out of 41 basal cell carcinoma and 3 out of 20 control were p53-mutated, and there was a statistically significant difference in cases of BCC in comparison with controls (x2 test; p= 0.0001).Taken together, showing alteration of p53 protein, our findings could add to the knowledge that might contribute to the self-maintenance of cancer cells and development of basal cell carcinoma. [2]
- ATM: levels 0-1. Serine-protein kinase ATM [1]
- ATR: levels 0-1. Serine/threonine-protein kinase ATR [1]
- CHEK1: levels 0-1. Serine/threonine-protein kinase Chk1 [1]
- CHEK2: levels 0-1. Serine/threonine-protein kinase Chk2 [1]
- MDM2: levels 0-1. E3 ubiquitin-protein ligase Mdm2 [1]
- CDKN2A: levels 0-1. Tumor suppressor ARF [1]
- GADD45A: levels 0-1. Growth arrest and DNA damage-inducible protein GADD45 alpha [1]  Down-regulated DEG in BCC
- SFN: levels 0-1. 14-3-3 protein sigma [1]  However, keratinocytes that had undergone transformation to basal cell carcinoma (BCC) showed partial (10 of 41; 24.4%) or complete (19 of 41; 46.3%) loss of 14-3-3σ protein expression. [2]
- BAX: levels 0-1. Apoptosis regulator BAX [1]  We previously reported the loss of the pro-apoptotic bax and bak in basal cell carcinoma as well as reduced bax expression in squamous cell carcinoma. [2]
- FAS: levels 0-1. Tumor necrosis factor receptor superfamily member 6 [1]  FAS/FASL is significantly decreased in BCCs [2]
- DNAdam: levels 0-1; fixed. DNA damage - stimulus
- HRAS: levels 0-1. GTPase HRas [1]  Forty-six percent and 31% of human primary SCCs and basal cell carcinomas, respectively, contain H-ras mutations [2]